Outline of the cell integrity pathway
Osmotic Stress Signaling and Osmoadaptation in Yeasts. Stefan Hohmann. Microbiol Mol Biol Rev. 2002 Jun;66(2):300-372. PMC120784, F8

Outline of the cell integrity pathway. Two pathways acting in parallel, the calcineurin and the Ppz pathways, are indicated.

Automatic matches of the figure's words to Homo sapiens gene names (unchecked): MID2, ROM1, CNA1
